Tetracaine
Rattus norvegicus, Comparative Toxicogenomics Database, MeSH D013748

Tetracaine results in increased phosphorylation of protein:
- Mapk1, Mapk3, Mapk8, Mapk9 (PMID 11981161)

Tetracaine results in increased activity of protein:
- Casp3 (PMID 11981161)
- Trpv1 (PMID 18172555)

Interactions in context:
- 2-(2-amino-3-methoxyphenyl)-4H-1-benzopyran-4-one inhibits the reaction [Tetracaine results in increased phosphorylation of MAPK1 protein] (PMID 11981161)
- Curcumin inhibits the reaction [Tetracaine results in increased phosphorylation of MAPK1 protein] (PMID 11981161)
- Egtazic Acid promotes the reaction [Tetracaine results in increased phosphorylation of MAPK1 protein] (PMID 11981161)
- 2-(2-amino-3-methoxyphenyl)-4H-1-benzopyran-4-one inhibits the reaction [Tetracaine results in increased phosphorylation of MAPK3 protein] (PMID 11981161)
- Curcumin inhibits the reaction [Tetracaine results in increased phosphorylation of MAPK3 protein] (PMID 11981161)
- Egtazic Acid promotes the reaction [Tetracaine results in increased phosphorylation of MAPK3 protein] (PMID 11981161)
- 1,2-bis(2-aminophenoxy)ethane N,N,N',N'-tetraacetic acid acetoxymethyl ester inhibits the reaction [Tetracaine results in increased phosphorylation of MAPK8 protein] (PMID 11981161)
- 2-(2-amino-3-methoxyphenyl)-4H-1-benzopyran-4-one promotes the reaction [Tetracaine results in increased phosphorylation of MAPK8 protein] (PMID 11981161)
- Curcumin inhibits the reaction [Tetracaine results in increased phosphorylation of MAPK8 protein] (PMID 11981161)
- Egtazic Acid inhibits the reaction [Tetracaine results in increased phosphorylation of MAPK8 protein] (PMID 11981161)
- 1,2-bis(2-aminophenoxy)ethane N,N,N',N'-tetraacetic acid acetoxymethyl ester inhibits the reaction [Tetracaine results in increased phosphorylation of MAPK9 protein] (PMID 11981161)
- 2-(2-amino-3-methoxyphenyl)-4H-1-benzopyran-4-one promotes the reaction [Tetracaine results in increased phosphorylation of MAPK9 protein] (PMID 11981161)
- Curcumin inhibits the reaction [Tetracaine results in increased phosphorylation of MAPK9 protein] (PMID 11981161)
- Egtazic Acid inhibits the reaction [Tetracaine results in increased phosphorylation of MAPK9 protein] (PMID 11981161)
- Tetracaine inhibits the reaction [decamethrin results in increased activity of SCN10A protein] (PMID 16325806)
- Tetracaine promotes the reaction [Capsaicin results in increased activity of TRPV1 protein] (PMID 15854744)

Effects on cell and tissue processes:
- Tetracaine results in increased apoptotic DNA fragmentation, in PC12 Cells (PMID 11981161)
- 2-(2-amino-3-methoxyphenyl)-4H-1-benzopyran-4-one promotes the reaction [Tetracaine results in increased apoptotic process], in PC12 Cells (PMID 11981161)
- Curcumin inhibits the reaction [Tetracaine results in increased apoptotic process], in PC12 Cells (PMID 11981161)
- Tetracaine results in increased apoptotic process, in PC12 Cells (PMID 11981161)
- Tetracaine affects the reaction [Caffeine results in increased calcium-mediated signaling], in Muscle, Skeletal, Cells, Cultured (PMID 7585891)
- Tetracaine results in decreased calcium-mediated signaling, in Muscle, Skeletal, Cells, Cultured (PMID 7585891)
- Tetracaine results in increased calcium-mediated signaling, in Muscle, Skeletal, Cells, Cultured (PMID 7585891)
- Tetracaine inhibits the reaction [Resveratrol inhibits the reaction [Dietary Fats results in decreased glucose homeostasis]], in Duodenum (PMID 25849131)
- Tetracaine inhibits the reaction [Resveratrol inhibits the reaction [[Dietary Fats results in decreased glucose homeostasis] which results in increased chemical synthesis of Glucose]], in Duodenum (PMID 25849131)
- Tetracaine results in increased MAPK cascade, in PC12 Cells (PMID 11981161)
- 1,2-bis(2-aminophenoxy)ethane N,N,N',N'-tetraacetic acid acetoxymethyl ester inhibits the reaction [Tetracaine results in increased monoatomic ion transport], in PC12 Cells (PMID 11981161)
- Egtazic Acid inhibits the reaction [Tetracaine results in increased monoatomic ion transport], in PC12 Cells (PMID 11981161)
- Tetracaine results in increased monoatomic ion transport, in PC12 Cells (PMID 11981161)
- Tetracaine inhibits the reaction [Caffeine results in increased vasoconstriction], in Aorta (PMID 23177664)
